Organism: Arabidopsis thaliana
Source: AraCyc PMN 17

Steps:
1. L-serine + a tetrahydrofolate <=> glycine + a 5,10-methylenetetrahydrofolate + H2O (EC 2.1.2.1)
   enzyme: serine hydroxymethyltransferase, encoded by AT4G37930; evidence: PMID 16661733, 15659103, 2201683, 1536856, 8480361, 15888445. Note: A mutant of the serine hydroxymethyltransferase (originally called stm [PMID 16661733] and later renamed shmt1 [PMID 15659103] and shm1 [PMID 10806255]) has been reported in Arabidopsis [PMID 16661733] and later mapped to AT4G37930. Several potential homologs of this enzyme are reported for Arabidopsis (see Gene-Reaction schematic below). Serine hydroxymethyltransferase (SHMT) catalyzes the reversible conversion of 5,10-methylene-tetrahydrofolate and glycine to form serine and tetrahydrofolate. It was demonstrated that this enzyme possesses a second catalytic activity converting 5,10-methenyl-tetrahydrofolate to 5-formyl-tetrahydrofolate in the presence of glycine as shown for isolated SHMT from rabbit liver and E. coli [PMID 2201683] [PMID 1536856]. The SHMT prefers polyglutamylated substrates (Km = 40 uM) to monoglutamylated substrates (140 uM). This enzyme is thought to be the main catalyst for 5-formyl-tetrahydrofolate (5-CHO-THF) formation in plants as well but a spontaneous hydrolysis of 5,10-methenyl-tetrahydrofolate to 5-CHO-THF may also occur [PMID 11087421, 15888445]. The role of 5-CHO-THF in the C1-metabolism still remains to be solved. 5-CHO-THF is the most stable natural folate and the only one that does not serve as a cofactor in one-carbon metabolism. Instead, 5-CHO-THF is a potent inhibitor of SHMT and most other folatedependent enzymes in vitro and thought to be regulated by 5-formyltetrahydrofolate cycloligase during photorespiration [PMID 8480361] [PMID 15888445].
   enzyme: glycine hydroxymethyltransferase, encoded by AT4G13930, AT1G22020, AT1G36370, AT5G26780, AT4G13890, AT4G32520
   enzyme: serine hydroxymethyltransferase, gene not recorded; located in mitochondrion; evidence: PMID 2201683, 1536856, 11087421, 8480361, 15888445. Note: A mutant of the serine hydroxymethyltransferase has been reported in Arabidopsis and later mapped to AT4G37930, but several potential homologs of this enzyme are reported for Arabidopsis (see Gene-Reaction schematic below). Serine hydroxymethyltransferase (SHMT) catalyzes the reversible conversion of 5,10-methylene-tetrahydrofolate and glycine to form serine and tetrahydrofolate. It was demonstrated that this enzyme possesses a second catalytic activity converting 5,10-methenyl-tetrahydrofolate to 5-formyl-tetrahydrofolate in the presence of glycine as shown for isolated SHMT from rabbit liver and E. coli [PMID 2201683] [PMID 1536856]. The SHMT prefers polyglutamylated substrates (Km = 40 uM) to monoglutamylated substrates (140 uM). This enzyme is thought to be the main catalyst for 5-formyl-tetrahydrofolate (5-CHO-THF) formation in plants as well but a spontaneous hydrolysis of 5,10-methenyl-tetrahydrofolate to 5-CHO-THF may also occur [PMID 11087421]. The role of 5-CHO-THF in the C1-metabolism still remains to be solved. 5-CHO-THF is the most stable natural folate and the only one that does not serve as a cofactor in one-carbon metabolism. Instead, 5-CHO-THF is a potent inhibitor of SHMT and most other folatedependent enzymes in vitro and thought to be regulated by 5-formyltetrahydrofolate cycloligase during photorespiration [PMID 8480361] [PMID 15888445].

Genes (7): SHM1, SHM4, SHM6, SHM7, SHM2, EDA36, SHM3

Pathway name: glycine biosynthesis I

Identifier: GLYSYN-PWY
Pathway class: Glycine Biosynthesis
Part of: superpathway of L-serine and glycine biosynthesis I
Linked pathways: L-serine -> L-serine biosynthesis I
References: PMID 9398220

Summary:
General Background Saccharomyces cerevisiae can biosynthesize glycine via three different pathways. When the cells are grown with glucose as the carbon source, two alternative pathways operate. In one pathway L-threonine aldolase, encoded by GLY1, produces glycine from L-threonine (which is produced from the glycolytic intermediate oxaloacetate) (see glycine biosynthesis IV). In the other pathway glycine is formed from L-serine (a product of 3-phospho-D-glycerate, another glycolytic intermediate) via two serine hydroxymethyltransferases - a cytosolic enzyme (SHMT2) and a mitochondrial enzyme (SHMT1) (see glycine biosynthesis I). The two isoforms are reported to work in opposite directions, depending on the culture conditions [PMID 9398220]. When the cells are grown with a non-fermentable carbon source, such as ethanol and acetate, glycine is produced from glyoxylate, a product of the glyoxylate cycle, by the enzyme alanine--glyoxylate aminotransferase 1 (see glycine biosynthesis III). About This Pathway This single reaction pathway, catalyzed by serine hydroxymethyltransferase, is the major pathway for biosynthesis of glycine in Escherichia coli K-12, and the main source for one carbon units, which are stored in the form of 5,10-methylenetetrahydropteroyl mono-L-glutamate. In Saccharomyces cerevisiae, mitochondrial and cytoplasmic serine hydroxymethyltransferase (SHMT) isozymes are encoded by distinct nuclear genes (SHM1 and SHM2). As in Escherichia coli, SHMT is the major provider of not only glycine, but also of one-carbon units [PMID 9398220]. When yeast was grown on L-serine as the primary one-carbon source, the cytoplasmic isozyme was the main provider of glycine and one-carbon groups for purine synthesis. When grown on glycine, the mitochondrial SHMT was the predominant isozyme catalyzing the synthesis of serine from glycine and one-carbon units. However, when both serine and glycine were present, the mitochondrial SHMT made a significant contribution of one-carbon units, but not glycine, for purine synthesis [PMID 9398220].
